Text mining of the figure suggests these Mus musculus genes: Bax, Fasl, Fas, ac, H3

Caption: Schematic presentation of the signaling pathways involved in erinacine A–induced cell apoptosis in human DLD-1 cancer cells, and the effect of erinacine A on the activation of the JNK/p300/p50 NFκB pathways, which leads to TNFR, Fas, and FasL expression with the implications of histone H3K9K14ac (Acetyl Lys9/Lys14) in human DLD-1. Erinacine A triggered the apoptosis pathway through the inhibition of Bcl-2 and Bcl-XL and the Bax increase and activation of caspase-8, -3, and -9.
Paper: Induction Apoptosis of Erinacine A in Human Colorectal Cancer Cells Involving the Expression of TNFR, Fas, and Fas Ligand via the JNK/p300/p50 Signaling Pathway With Histone Acetylation. Ko-Chao Lee, et al. Front Pharmacol. 2019;10:1174. PMC6804634, F7
Pathway figure: Induction Apoptosis of Erinacine A in Human Colorectal Cancer Cells Involving the Expression of TNFR, Fas, and Fas Ligand via the JNK/p300/p50 Signaling Pathway With Histone Acetylation
